# Metixene
KEGG drug group DG00853

[Class]
* Neuropsychiatric agent
* DG01491  Muscarinic cholinergic receptor antagonist
* DG01745  Anticholinergic antiparkinson agent

[Members]
* D08209  Metixene (INN)
* D01871  Methixene hydrochloride (USAN); Metixene hydrochloride (JAN)

[Comment]
* ATC code: N04AA03
